Reaction: cytidine(34) in tRNA(Ile2) + L-lysine + ATP = lysidine(34) in tRNA(Ile2) + diphosphate + AMP
Not balanced or not checked.
Compounds:
- cytidine(34) in tRNA(Ile2) (MNXM1090177; rheaG:10625)
- L-lysine (MNXM1364268; chebi:32551), C6H15N2O2, charge 1, SMILES [NH3+]CCCC[C@H]([NH3+])C(=O)[O-]
- ATP (MNXM3; chebi:30616), C10H12N5O13P3, charge -4, SMILES NC1=NC=NC2=C1N=CN2[C@@H]1O[C@H](COP(=O)([O-])OP(=O)([O-])OP(=O)([O-])[O-])[C@@H](O)[C@H]1O
- lysidine(34) in tRNA(Ile2) (MNXM1090193; rheaG:10670)
- diphosphate (MNXM11; chebi:33019), HO7P2, charge -3, SMILES [H]OP(=O)([O-])OP(=O)([O-])[O-]
- AMP (MNXM728294; chebi:456215), C10H12N5O7P, charge -2, SMILES NC1=NC=NC2=C1N=CN2[C@@H]1O[C@H](COP(=O)([O-])[O-])[C@@H](O)[C@H]1O

The same reaction in each source database:
- Rhea: cytidine(34) in tRNA(Ile2) + L-lysine + ATP = lysidine(34) in tRNA(Ile2) + AMP + diphosphate + H(+)

Names: tRNA(Ile)-lysidine synthetase
EC numbers: 6.3.4.19 (tRNA(Ile)-lysidine synthetase)
Source identifiers: Rhea 43744
MetaNetX MNXR168393
